decaprenylphospho-beta-D-ribofuranose 2-dehydrogenase
EC 1.1.98.3
Class: Oxidoreductases > Acting on the CH-OH group of donors > With other, known, physiological acceptors
Systematic name: trans,octacis-decaprenylphospho-beta-D-ribofuranose:FAD 2-oxidoreductase
Also called: decaprenylphosphoryl-beta-D-ribofuranose 2'-epimerase; Rv3790; DprE1; decaprenylphospho-beta-D-ribofuranose 2-oxidase

Reaction
- trans,octacis-decaprenylphospho-beta-D-ribofuranose + FAD = trans,octacis-decaprenylphospho-beta-D-erythro-pentofuranosid-2-ulose + FADH2

Reactions in KEGG
- trans,octacis-Decaprenylphospho-beta-D-ribofuranose + FAD <=> trans,octacis-Decaprenylphospho-beta-D-erythro-pentofuranosid-2-ulose + FADH2 (R10112)

Substrates
- trans,octacis-decaprenylphospho-beta-D-ribofuranose; FAD

Products
- trans,octacis-decaprenylphospho-beta-D-erythro-pentofuranosid-2-ulose; FADH2

Comment
- The enzyme, isolated from the bacterium Mycobacterium smegmatis, is involved, along with EC 1.1.1.333, decaprenylphospho-D-erythro-pentofuranosid-2-ulose 2-reductase, in the epimerization of trans,octacis-decaprenylphospho-beta-D-ribofuranose to trans,octacis-decaprenylphospho-beta-D-arabinofuranose, the arabinosyl donor for the biosynthesis of mycobacterial cell wall arabinan polymers.

Orthologs
- decaprenylphospho-beta-D-ribofuranose 2-oxidase (dprE1, K16653)

History
- EC 1.1.98.3 created 2012, modified 2014

References
- Ribeiro AL et al. Analogous mechanisms of resistance to benzothiazinones and dinitrobenzamides in Mycobacterium smegmatis. PLoS One 6:e26675 (2011) PMID:22069462
- Trefzer C et al. Benzothiazinones are suicide inhibitors of mycobacterial decaprenylphosphoryl-beta-D-ribofuranose 2'-oxidase DprE1. J Am Chem Soc 134:912-5 (2012) PMID:22188377
